Pathway figure: Earthworms as conditional ecosystem engineers of the soil carbon cycle
Paper: Earthworms Enhance Global Soil Carbon Storage Through Microbial–Mineral Stabilization. Yuanyuan Li, et al. Glob Chang Biol. 2026 Mar 19;32(3). PMC13001015, F1

Caption: Earthworms as conditional ecosystem engineers of the soil carbon cycle. The conceptual framework illustrates how earthworm effects on soil organic carbon (SOC) dynamics depend on plant‐derived carbon inputs and time. With sustained plant inputs, earthworm activity (bioturbation, casting, feeding) stimulates microbial basal respiration and nutrient mineralization, which enhances plant productivity and increases POC inputs. This fuels a synergistic pathway where microbial processing transforms labile carbon into necromass, while earthworms simultaneously engineer stable macro‐aggregates and increase MWD. This co‐action efficiently channels carbon into the persistent MAOC pool, leading to net SOC accrual. Without plant inputs, earthworms enhance decomposition and respiration without replenishment, leading to net SOC loss. Arrows (↑ increase, ↓ decrease) indicate changes relative to an earthworm‐free control (CK). BR, microbial basal respiration; CK, control without earthworms; DIN, dissolved inorganic nitrogen; F/B, the fungal‐to‐bacterial ratio; G+/G–, Gram+: Gram– bacteria ratio; Macro‐, macro‐aggregates; MAOC, mineral‐associated organic carbon; MBC, microbial biomass carbon; Micro‐, micro‐aggregates; MWD, mean weight diameter; NH4 +, ammonium nitrogen; NO3 −, nitrate nitrogen; POC, particulate organic carbon; qCO2, microbial metabolic quotient
